# Lung carcinomas
Organism: Homo sapiens
Source: UniProt tissue, tissue

Members (9):
- BAGE2, BAGE3, BAGE4, BAGE5, NANOS1, PDZK1, PHACTR3, RIOX1, TOP2B